Organism: Bacillus anthracis

Sub-pathway: 7,8-dihydroneopterin triphosphate from GTP
Step 1 of 1: GTP cyclohydrolase 1, gene folE (BA_1532), UniProt Q81SW2, EC 3.5.4.16
  GTP + H2O = 7,8-dihydroneopterin 3'-triphosphate + formate + H(+) [RHEA:17473]
  Evidence for the pathway: by sequence model

Pathway: 7,8-dihydroneopterin triphosphate biosynthesis (cofactor biosynthesis) in Bacillus anthracis.
